Text mining of the figure suggests these Homo sapiens genes: HSD17B12, NDUFAB1, MCAT

Caption: Type II FAS pathway as found in P. falciparum. MCAT catalyzes the production of malonyl-ACP, which is a substrate for both KASII and KASIII. KASIII catalyzes the condensation of malonyl-ACP with acetyl-CoA, forming acetoacetyl-ACP. This product enters an elongation cycle catalyzed by KAR, HAD, ENR, and KASII. The KASII reaction extends the carbon chain by 2 carbons, noted by increasing the number (n) of CH2 groups in the acyl chain by 2 (n+2). MCAT: malonyl-coenzyme A:ACP transacylase; KAS: β-ketoacyl-ACP synthase; KAR: β-ketoacyl-ACP reductase; HAD: β-hydroxyacyl-ACP dehydratase; ENR: enoyl-ACP reductase.
Paper: Targeting the Lipid Metabolic Pathways for the Treatment of Malaria. Choukri Ben Mamoun, et al. Drug Dev Res. ;71(1):44-55. PMC2886290, F4
Pathway figure: Type II FAS pathway as found in P
